Automatic matches of the figure's words to Homo sapiens gene names (unchecked): RUNX2, ALPL, BMP2, MT-CO2, NOX1, NOX4, XDH, CASP3, TRAF6

Caption: Coordinated contribution of ROS and BMPs to vascular diseases. Vascular vessels are structures integrated by endothelial, smooth muscle cells (SMCs) and fibroblasts. In the endothelium, ROS are mainly produced by NOXs and its levels increase as a response to high pressure. In vascular vessels, ROS induce the expression of several BMPs, inactivates nitric oxide, and stimulate NF-κB pathway. By its part, BMPs activate MAPK pathways, increase NOX1/4 and COX2 expression and consequently enhance ROS generation. BMP6 and oxidized low-density lipoprotein (oxLDL) increase the expression of the osteoblast markers Osterix and Osteopontin in a NOX dependent manner. In SMCs, BMPs promotes the expression of the type III sodium-dependent phosphate cotransporter PIT1, increases the activity of NOX, and the levels of osteogenic markers (RUNX2 and ALPL).
Paper: Interplay between BMPs and Reactive Oxygen Species in Cell Signaling and Pathology. Cristina Sánchez-de-Diego, et al. Biomolecules. 2019 Oct;9(10):534. PMC6843432, Figure 4
Pathway figure: Coordinated contribution of ROS and BMPs to vascular diseases
